Reaction: H2O + Tosyl-Gly-Pro-Lys-p-nitroanilide <-> 4-Nitroaniline + Tosyl-Gly-Pro-Lys (SABIO-RK)

Homo sapiens: tryptase (EC 3.4.21.59). Source: The heterogeneity of mast cell tryptase from human lung and skin (PMID 12605678).
  - Tosyl-Gly-Pro-Lys-p-nitroanilide + H2O => Tosyl-Gly-Pro-Lys + 4-Nitroaniline; tissue lung mast cell; rate law Hill Cooperativity; pH 8, 25 °C; kcat/Km(Tosyl-Gly-Pro-Lys-p-nitroanilide) 1.14e+05 M^-1 s^-1, kcat 40 s^-1, S_half(Tosyl-Gly-Pro-Lys-p-nitroanilide) 0.00035 M, concentration(Tosyl-Gly-Pro-Lys-p-nitroanilide) 5e-05 to 0.002 M, Hill coefficient(Tosyl-Gly-Pro-Lys-p-nitroanilide) 1.74
  - Tosyl-Gly-Pro-Lys-p-nitroanilide + H2O => Tosyl-Gly-Pro-Lys + 4-Nitroaniline; tissue lung mast cell; rate law Hill Cooperativity; pH 8, 25 °C; S_half(Tosyl-Gly-Pro-Lys-p-nitroanilide) 0.00049 M, kcat/Km(Tosyl-Gly-Pro-Lys-p-nitroanilide) 5.73e+04 M^-1 s^-1, Hill coefficient(Tosyl-Gly-Pro-Lys-p-nitroanilide) 1.62, concentration(Tosyl-Gly-Pro-Lys-p-nitroanilide) 5e-05 to 0.002 M, kcat 27.9 s^-1
  - H2O + Tosyl-Gly-Pro-Lys-p-nitroanilide => 4-Nitroaniline + Tosyl-Gly-Pro-Lys; tissue skin mast cell; rate law Hill Cooperativity; pH 8, 25 °C; concentration(Tosyl-Gly-Pro-Lys-p-nitroanilide) 5e-05 to 0.002 M, S_half(Tosyl-Gly-Pro-Lys-p-nitroanilide) 0.00044 M, kcat 75.5 s^-1, kcat/Km(Tosyl-Gly-Pro-Lys-p-nitroanilide) 1.72e+05 M^-1 s^-1, Hill coefficient(Tosyl-Gly-Pro-Lys-p-nitroanilide) 1.35
  - H2O + Tosyl-Gly-Pro-Lys-p-nitroanilide => 4-Nitroaniline + Tosyl-Gly-Pro-Lys; tissue skin mast cell; rate law Hill Cooperativity; pH 8, 25 °C; Hill coefficient(Tosyl-Gly-Pro-Lys-p-nitroanilide) 1.36, concentration(Tosyl-Gly-Pro-Lys-p-nitroanilide) 5e-05 to 0.002 M, S_half(Tosyl-Gly-Pro-Lys-p-nitroanilide) 0.00044 M, kcat/Km(Tosyl-Gly-Pro-Lys-p-nitroanilide) 1.04e+05 M^-1 s^-1, kcat 45.9 s^-1
Lachesis muta muta: Serine endopeptidases (EC 3.4.21), Q27J47. Source: Biochemical characterization and molecular cloning of a plasminogen activator proteinase (LV-PA) from bushmaster snake venom (PMID 17034951).
  - H2O + Tosyl-Gly-Pro-Lys-p-nitroanilide => Tosyl-Gly-Pro-Lys + 4-Nitroaniline; tissue venom; rate law Michaelis-Menten; pH 8, 25 °C; kcat 0.0145 s^-1, kcat/Km(Tosyl-Gly-Pro-Lys-p-nitroanilide) 216.4 M^-1 s^-1, Km(Tosyl-Gly-Pro-Lys-p-nitroanilide) 6.7e-05 ± 1.1e-05 M
Trimeresurus albolabris: Serine endopeptidases (EC 3.4.21), P0DJF4. Source: Isolation and characterization of the thrombin-like enzyme from Cryptelytrops albolabris (white-lipped tree viper) venom (PMID 21983189).
  - Tosyl-Gly-Pro-Lys-p-nitroanilide + H2O => 4-Nitroaniline + Tosyl-Gly-Pro-Lys; tissue venom; kcat 0.36 s^-1, Km(Tosyl-Gly-Pro-Lys-p-nitroanilide) 0.00035 M, kcat/Km(Tosyl-Gly-Pro-Lys-p-nitroanilide) 1030 M^-1 s^-1